General hypothesis of AVP synthesis and possible mechanism of action in insects
Antimicrobial Peptides as Potential Antiviral Factors in Insect Antiviral Immune Response. Min Feng, et al. Front Immunol. 2020;11:2030. PMC7492552, F2

General hypothesis of AVP synthesis and possible mechanism of action in insects. (A) Immune recognition of insect viruses. The PAMPs of insect RNA and DNA viruses are recognized by specific PRRs located in the cell membrane or cytoplasm of hemocytes, epithelia or fat body. (B) Potential downstream signaling cascade reactions including JAK-STAT, Toll, Imd, and other pathway to produce AVPs. (C) The mechanism of action of AVPs covers stages in almost the entire life cycle of the virus: virion inhibition; adsorption; viral entry; endosomal escape; viral uncoating; viral genome transcription and translation, and release of mature virions. Additionally, AVPs may inhibit viral infection by regulating the host immune system. As a counterdefense, insect viruses may employ several strategies to escape the antiviral effect of AVPs.
